Hypothesis on the non-overlapping roles of ABA and insulin in muscle glucose transport and in adipocyte metabolism
Insulin-independent stimulation of skeletal muscle glucose uptake by low-dose abscisic acid via AMPK activation. Mirko Magnone, et al. Sci Rep. 2020;10:1454. PMC6989460, F6

Hypothesis on the non-overlapping roles of ABA and insulin in muscle glucose transport and in adipocyte metabolism. Under conditions of high blood glucose (HG) insulin promotes phosphorylation of Akt on both Ser473 and Thr308. Phosphorylation at both sites results in maximal activation. Fully phosphorylated Akt prevents activation of AMPK by inhibition of LKB-1 and by phosphorylation of AMPK on Ser485/491. ABA, via LANCL2, promotes phosphorylation of AMPK on Thr172, activating the kinase both under conditions of low (LG) and of high glucose (HG). Activation of AMPK downstream of LANCL2 may occur via PKA-mediated phosphorylation of either or both kinases known to activate AMPK, i.e. LKB-1 and CamKK-β (dashed lines). (1) Activation of PKA downstream of the ABA/LANCL2 signaling pathway occurs in several human and rodent cell types,,. (2) PKA can phosphorylate and activate LKB-1, and can also phosphorylate CD38, leading to overproduction of the Ca2+-mobilizing second messenger cADPR: this in turn could lead to an increase of the intracellular Ca2+ concentration, activating Ca2+-dependent CamKK. Insulin-activated Akt inhibits AMPK through several mechanisms: (3) - indirectly, by nuclear sequestration of LKB-1 and, (4)- directly, by the hierarchical phosphorylation of Ser485, which prevents subsequent phosphorylation on Thr172 by LKB-1,,. Downregulation of AMPK is necessary to allow an optimal anabolic response to high nutrient availability, and the opposite is also true: the ability of insulin and IGF-1 to stimulate protein synthesis is suppressed by AMPK. AMPK is an upstream activator of PGC-1α which increases GLUT4 expression and glycogen accumulation in skeletal muscle, and is a master regulator of mitochondrial biogenesis. Indeed, ABA stimulates PGC-1α transcription, mitochondrial production and O2 consumption in preadipocytes. Downstream of the signaling pathway of insulin, Akt phosphorylated both on Ser473 and on Thr308 stimulates fatty acid and triglyceride synthesis in the white adipose tissue. Conversely, downstream of the signaling pathway of ABA, mitochondrial biogenesis and expression of browning genes in white adipocyte and brown adipose tissue glucose uptake are increased. Dorso, dorsomorphin. AZD, AZD 5363. siRNA, LANCL2-specific siRNA.
